GDF9 (growth differentiation factor 9)
Signalling relations curated in SPIKE. Organism: Homo sapiens.

Interacts with: SAT1 (IP) [PMID 16169070]; MYCBP (IP) [PMID 16169070]; RSRC1 (IP) [PMID 16169070]; MOB4 (IP) [PMID 16169070]; ADPGK (IP) [PMID 16169070, 16713569]; MPHOSPH6 (IP) [PMID 16169070]; SNRPG (IP) [PMID 16169070]; SMN1 (IP) [PMID 16169070]; SMN2 (Y2H) [PMID 16169070]; KDM1A (IP) [PMID 16169070]; FXYD6 (IP) [PMID 16169070]; LSM3 (IP) [PMID 16169070]; STRN4 (IP) [PMID 16169070]; APLP1 (IP) [PMID 15383276, 16713569]; FOXG1 (IP) [PMID 16169070]; WASHC3 (Y2H) [PMID 16169070]; BTBD2 (IP) [PMID 16169070]; PAFAH1B3 (IP) [PMID 16169070]; TK1 (IP) [PMID 16169070]; NDUFB9 (IP) [PMID 16169070]; CRIPTO (IP) [PMID 16169070]; TRIB3 (IP) [PMID 16169070]; CRELD1 (IP) [PMID 16169070]; SERPINB9 (IP) [PMID 16169070]; PRKRA (IP) [PMID 16169070]
Interacts with: DLEU1 (IP) [PMID 16169070]; PMF1 (IP) [PMID 16169070]; ORAI2 (Y2H) [PMID 17145710]; KIF22 (IP) [PMID 16169070]; PSMD11 (IP) [PMID 16169070]; RAB27A (IP) [PMID 16169070]; ILF3 (IP) [PMID 16169070]; S100A8 (IP) [PMID 16169070]; SMPD3 (Y2H) [PMID 17145710]; CDKN2C (IP) [PMID 16169070]; PCDHA4 (IP) [PMID 16169070]; GADD45G (IP) [PMID 15383276, 16713569]